Therapeutic Implications of microRNAs in Depressive Disorders: A Review
Therapeutic Implications of microRNAs in Depressive Disorders: A Review. Mubashir Hassan, et al. Int J Mol Sci. 2022 Nov;23(21):13530. PMC9658840, F7

Antidepressant ketamine pathway. Ketamine causes a burst of glutamate which stimulates AMPA receptors causing depolarization and activation of voltage dependent Ca2+ channels, leading to release of BDNF and stimulation of TrkB-Akt that activates mTORC1 signaling leading to increased synthesis of proteins required for synapse maturation and formation. In other conditions where BDNF release is blocked the synaptic actions of ketamine are blocked. Scopolamine also causes a glutamate burst via blockade of acetylcholine muscarinic M1 (ACh-M1) receptors on GABA interneurons [].
